(R)-pantothenate biosynthesis in Brucella canis (strain ATCC 23365 / NCTC 10854 / RM-666)

Class: Cofactor biosynthesis

Sub-pathway: (R)-pantoate from 3-methyl-2-oxobutanoate
Step 1 of 2: 3-methyl-2-oxobutanoate hydroxymethyltransferase, gene panB (BCAN_A0339), UniProt A9M8B3, EC 2.1.2.11
  (6R)-5,10-methylene-5,6,7,8-tetrahydrofolate + 3-methyl-2-oxobutanoate + H2O = 2-dehydropantoate + (6S)-5,6,7,8-tetrahydrofolate [RHEA:11824]
  Cofactors: Mg(2+)
  Location: Cytoplasm
  Function: Catalyzes the reversible reaction in which hydroxymethyl group from 5,10-methylenetetrahydrofolate is transferred onto alpha-ketoisovalerate to form ketopantoate.
  Evidence for the pathway: by sequence model

Sub-pathway: (R)-pantothenate from (R)-pantoate and beta-alanine
Step 1 of 1: Pantothenate synthetase, gene panC (BCAN_A0338), UniProt A9M8B2, EC 6.3.2.1
  (R)-pantoate + beta-alanine + ATP = (R)-pantothenate + AMP + diphosphate + H(+) [RHEA:10912]
  Location: Cytoplasm
  Function: Catalyzes the condensation of pantoate with beta-alanine in an ATP-dependent reaction via a pantoyl-adenylate intermediate.
  Evidence for the pathway: by sequence model
